DUMP biosynthesis in Cupriavidus metallidurans (strain ATCC 43123 / DSM 2839 / NBRC 102507 / CH34) (Ralstonia metallidurans)

Class: Pyrimidine metabolism

Sub-pathway: dUMP from dCTP (dUTP route)
Step 1 of 2: dCTP deaminase, gene dcd (Rmet_2755), UniProt Q1LJP8, EC 3.5.4.13
  dCTP + H2O + H(+) = dUTP + NH4(+) [RHEA:22680]
  Evidence for the pathway: by sequence model
